L-Threonine phosphate (cpd08928) in ModelSEED biochemistry

formula C4H8NO6P, charge -2, mass 198.0; SMILES C[C@@H](OP(=O)([O-])[O-])[C@H]([NH3+])C(=O)[O-]; InChIKey USRGIUJOYOXOQJ-GBXIJSLDSA-L

Synonyms: (2S,3R)-2-azaniumyl-3-(phosphonatooxy)butanoate; L-Threonine O-3-phosphate; L-threonine 3-O-phosphate; L-threonine O-3-phosphate; O-Phospho-L-threonine; O-phospho-L-threonine; phosphothreonine

KEGG C12147; MetaCyc L-THREONINE-O-3-PHOSPHATE; ChEBI 58675; BiGG thrp

Formed in:
- ATP + L-Threonine <=> ADP + H+ + L-Threonine phosphate (rxn04386, EC 2.7.1.-, 2.7.1.177)
- L-Threonine phosphate [inside] <=> L-Threonine phosphate [outside] (rxn09303)
- H+ [outside] + L-Threonine phosphate [outside] <=> H+ [inside] + L-Threonine phosphate [inside] (rxn11407)
Consumed in:
- H+ + L-Threonine phosphate => CO2 + (R)-1-Aminopropan-2-yl phosphate (rxn04385, EC 4.1.1.81)
- H2O + L-Threonine phosphate => Phosphate + L-Threonine (rxn09212)